Acetylcysteine (part 7 of 10)
Rattus norvegicus, Comparative Toxicogenomics Database, MeSH D000111

- Acetylcysteine affects the reaction [Glyphosate results in increased apoptotic chromosome condensation], in Hepatocytes (PMID 33797725)
- Acetylcysteine inhibits the reaction [Fenitrothion results in increased apoptotic chromosome condensation], in Brain (PMID 31173782)
- Acetylcysteine inhibits the reaction [[Lithium Carbonate results in increased abundance of Lithium] which results in increased apoptotic chromosome condensation], in Myocardium (PMID 31928237)
- Acetylcysteine inhibits the reaction [2-butenal results in increased apoptotic process], in Macrophages, Alveolar, Cell Line (PMID 23535401)
- Acetylcysteine inhibits the reaction [4-nonylphenol results in increased apoptotic process], in Sertoli Cells, Cells, Cultured (PMID 26804764)
- Acetylcysteine inhibits the reaction [[Aflatoxin B1 co-treated with fumonisin B1] results in increased apoptotic process], in Liver, Cell Line, Transformed (PMID 28181396)
- Acetylcysteine inhibits the reaction [Arsenic Trioxide results in increased apoptotic process], in Mesenteric Arteries, Myocytes, Smooth Muscle (PMID 19437134)
- Acetylcysteine inhibits the reaction [Artesunate results in increased apoptotic process], in Liver, Cells, Cultured (PMID 32633561)
- Acetylcysteine inhibits the reaction [bisphenol A results in increased apoptotic process], in Sertoli Cells (PMID 27189055)
- Acetylcysteine inhibits the reaction [bisphenol A results in increased apoptotic process], in Insulin-Secreting Cells, Cell Line, Tumor (PMID 35461094, 35563431)
- Acetylcysteine inhibits the reaction [bornyl caffeate results in increased apoptotic process], in PC12 Cells (PMID 24907532)
- Acetylcysteine inhibits the reaction [Cadmium results in increased apoptotic process], in Liver (PMID 33740178)
- Acetylcysteine inhibits the reaction [Cytarabine results in increased apoptotic process], in Cerebral Cortex, Cells, Cultured (PMID 11461962)
- Acetylcysteine inhibits the reaction [decamethrin results in increased apoptotic process], in PC12 Cells (PMID 26588882)
- Acetylcysteine inhibits the reaction [Doxorubicin results in increased apoptotic process], in Myocytes, Cardiac, Cells, Cultured (PMID 12628736)
- Acetylcysteine inhibits the reaction [Ethanol results in increased apoptotic process], in Cerebral Cortex, Neurons, Cells, Cultured (PMID 14598302)
- Acetylcysteine inhibits the reaction [Glucose results in increased apoptotic process], in Mesangial Cells, Cells, Cultured (PMID 18791325)
- Acetylcysteine inhibits the reaction [[Glucose results in increased apoptotic process] which results in increased abundance of Adenosine Triphosphate], in Mesangial Cells, Cells, Cultured (PMID 18791325)
- Acetylcysteine inhibits the reaction [[Glucose results in increased apoptotic process] which results in increased abundance of Malondialdehyde], in Mesangial Cells, Cells, Cultured (PMID 18791325)
- Acetylcysteine inhibits the reaction [Hydrogen Peroxide results in increased apoptotic process], in PC12 Cells (PMID 30104959)
- Acetylcysteine inhibits the reaction [Isoproterenol results in increased apoptotic process], in Myocytes, Cardiac, Cell Line (PMID 32924446)
- Acetylcysteine inhibits the reaction [lead acetate results in increased apoptotic process], in Hippocampus (PMID 26797587)
- Acetylcysteine inhibits the reaction [[Lipopolysaccharides co-treated with Cycloheximide] results in increased apoptotic process], in Hepatocytes, Cell Line, Tumor (PMID 15258469)
- Acetylcysteine inhibits the reaction [methoxyacetic acid results in increased apoptotic process], in Germ Cells (PMID 12220648)
- Acetylcysteine inhibits the reaction [nickel sulfate results in increased apoptotic process], in Leydig Cells, Cells, Cultured (PMID 28296042)
- Acetylcysteine inhibits the reaction [Nicotine results in increased apoptotic process], in Myocytes, Cardiac (PMID 17216608)
- Acetylcysteine inhibits the reaction [Norepinephrine results in increased apoptotic process], in Myocytes, Cardiac, Cells, Cultured (PMID 15158148)
- Acetylcysteine inhibits the reaction [Norepinephrine results in increased apoptotic process], in Heart, Endothelial Cells, Cells, Cultured (PMID 17041759)
- Acetylcysteine inhibits the reaction [raiser results in increased apoptotic process], in Testis, Sertoli Cells, Cells, Cultured (PMID 29248592)
- Acetylcysteine inhibits the reaction [Sodium Fluoride results in increased apoptotic process], in Testis, Seminiferous Tubules (PMID 30633982)
- Acetylcysteine inhibits the reaction [Spermine results in increased apoptotic process], in Brain, Microglia, Cells, Cultured (PMID 16019149)
- Acetylcysteine inhibits the reaction [Streptozocin results in increased apoptotic process], in Sciatic Nerve (PMID 19840221)
- Acetylcysteine results in decreased apoptotic process, in Histiocytes, Cell Line, Tumor (PMID 17131910)
- Acetylcysteine results in decreased apoptotic process, in Chondrocytes (PMID 19725096)
- Acetylcysteine inhibits the reaction [chlorpyrifos-methyl results in decreased arylesterase activity], in Serum (PMID 34425170)
- Acetylcysteine inhibits the reaction [Chlorpyrifos results in decreased arylesterase activity], in Serum (PMID 34425170)
- Acetylcysteine inhibits the reaction [tributyltin results in increased astrocyte activation], in Cerebral Cortex (PMID 26079211)
- Acetylcysteine inhibits the reaction [chlorpyrifos-methyl results in decreased ATP hydrolysis activity], in Serum (PMID 34425170)
- Acetylcysteine inhibits the reaction [Chlorpyrifos results in decreased ATP hydrolysis activity], in Serum (PMID 34425170)
- Acetylcysteine inhibits the reaction [Isoxazoles affects ATP metabolic process], in Muscle Fibers, Skeletal, Cell Line (PMID 28942197)
- Acetylcysteine inhibits the reaction [[Isoxazoles affects ATP metabolic process] which results in decreased abundance of Adenosine Triphosphate], in Muscle Fibers, Skeletal, Cell Line (PMID 28942197)
- Acetylcysteine inhibits the reaction [decamethrin results in increased autophagic cell death], in PC12 Cells (PMID 26588882)
- Acetylcysteine inhibits the reaction [Aminolevulinic Acid analog results in increased autophagy], in Lung, Cell Line, Tumor (PMID 20426806)
- Acetylcysteine inhibits the reaction [Aminolevulinic Acid analog results in increased autophagy], in PC12 Cells (PMID 20426806)
- Acetylcysteine inhibits the reaction [Cadmium results in increased autophagy], in Kidney Tubules, Proximal, Cell Line (PMID 27658547)
- Acetylcysteine inhibits the reaction [Diethylhexyl Phthalate results in increased beta-galactosidase activity], in Ovary, Granulosa Cells, Cells, Cultured (PMID 31160972)
- [Acetylcysteine co-treated with Atorvastatin] inhibits the reaction [sodium arsenite results in increased bleb assembly], in Erythrocytes (PMID 20946910)
- Acetylcysteine inhibits the reaction [Chlorpyrifos affects calcium ion homeostasis], in Serum (PMID 34425170)
- Acetylcysteine inhibits the reaction [chlorpyrifos-methyl affects calcium ion homeostasis], in Serum (PMID 34425170)
- Acetylcysteine inhibits the reaction [[Cadmium Chloride results in increased abundance of Cadmium] which results in increased cell chemotaxis], in Liver, Cell Line (PMID 33188856)
- Acetylcysteine inhibits the reaction [15-deoxy-delta(12,14)-prostaglandin J2 results in increased cell death], in Neurons (PMID 23973622)
- Acetylcysteine inhibits the reaction [1-Methyl-4-phenylpyridinium results in increased cell death], in PC12 Cells (PMID 16310184, 19135049)
- Acetylcysteine inhibits the reaction [4-hydroxy-2-nonenal results in increased cell death], in PC12 Cells (PMID 24291486)
- Acetylcysteine inhibits the reaction [7-ketocholesterol results in increased cell death], in PC12 Cells (PMID 25845326)
- Acetylcysteine inhibits the reaction [aluminum maltolate results in increased cell death], in PC12 Cells (PMID 15930723)
- Acetylcysteine inhibits the reaction [Azathioprine results in increased cell death], in Hepatocytes, Cells, Cultured (PMID 11738103)
- Acetylcysteine inhibits the reaction [Cadmium Chloride results in increased cell death], in Cerebellum, Neurons, Cells, Cultured (PMID 29100878)
- Acetylcysteine inhibits the reaction [cobaltous chloride results in increased cell death], in Organ of Corti, Hair Cells, Auditory (PMID 25820916)
- Acetylcysteine inhibits the reaction [Dexamethasone results in increased cell death], in Muscle, Skeletal, Cells, Cultured (PMID 12953835)
- Acetylcysteine inhibits the reaction [Eugenol results in increased cell death], in Cells, Cultured, Hepatocytes (PMID 1991333)
- Acetylcysteine inhibits the reaction [[Lipopolysaccharides co-treated with IL13 protein] results in increased cell death], in Microglia, Cells, Cultured (PMID 25715797)
- Acetylcysteine inhibits the reaction [manganese chloride results in increased cell death], in PC12 Cells (PMID 29222055)
- Acetylcysteine inhibits the reaction [Oxidopamine results in increased cell death], in Embryonic Structures, Neurons, Cells, Cultured (PMID 12686375)
- Acetylcysteine inhibits the reaction [Paraquat results in increased cell death], in Hippocampus, Neurons, Cells, Cultured (PMID 31715309)
- Acetylcysteine inhibits the reaction [Pilocarpine results in increased cell death], in Embryo, Mammalian, Hippocampus, Neurons, Cells, Cultured (PMID 22824136)
- Acetylcysteine inhibits the reaction [Prostaglandin D2 results in increased cell death], in Neurons (PMID 23973622)
- Acetylcysteine inhibits the reaction [Zinc results in increased cell death], in Astrocytes, Cells, Cultured (PMID 11880902)
- Acetylcysteine inhibits the reaction [Ethanol results in decreased cell growth], in Liver, Cell Line (PMID 29704510)
- Acetylcysteine inhibits the reaction [Cadmium Chloride affects cell population proliferation], in Kidney (PMID 36493885)
- Acetylcysteine inhibits the reaction [Cadmium Chloride results in decreased cell population proliferation], in Lung, Epithelial Cells, Cell Line (PMID 9152014)
- Acetylcysteine inhibits the reaction [Cadmium Chloride results in decreased cell population proliferation], in Pancreas, Epithelial Cells, Cell Line (PMID 23405080)
- Acetylcysteine inhibits the reaction [Cadmium results in increased cell population proliferation], in Astrocytes (PMID 34816377)
- Acetylcysteine inhibits the reaction [Cadmium results in increased cell population proliferation], in Oligodendroglia (PMID 34816377)
- Acetylcysteine inhibits the reaction [Dexamethasone affects cell population proliferation], in Osteoblasts, Cells, Cultured (PMID 24239970)
- Acetylcysteine inhibits the reaction [Lead results in increased cell population proliferation], in Astrocytes (PMID 34816377)
- Acetylcysteine inhibits the reaction [[Maneb co-treated with Paraquat] results in decreased cell population proliferation], in Embryo, Mammalian, Neural Stem Cells, Cells, Cultured (PMID 29859004)
- Acetylcysteine inhibits the reaction [manganese chloride results in decreased cell population proliferation], in Astrocytes, Cell Line, Tumor (PMID 21704098)
- Acetylcysteine inhibits the reaction [Paraquat results in decreased cell population proliferation], in Embryo, Mammalian, Neural Stem Cells, Cells, Cultured (PMID 29859004)
- Acetylcysteine inhibits the reaction [Particulate Matter analog results in decreased cell population proliferation], in Heart, Microvessels, Endothelial Cells, Cells, Cultured (PMID 12699905)
- Acetylcysteine inhibits the reaction [Particulate Matter results in increased cell population proliferation], in Muscle, Smooth, Vascular, Cells, Cultured (PMID 17645304)
- Acetylcysteine inhibits the reaction [Vehicle Emissions analog results in decreased cell population proliferation], in Heart, Microvessels, Endothelial Cells, Cells, Cultured (PMID 12699905)
- Acetylcysteine inhibits the reaction [Vehicle Emissions results in increased cell population proliferation], in Muscle, Smooth, Vascular, Cells, Cultured (PMID 17645304)
- Acetylcysteine inhibits the reaction [Dimethoate affects cell redox homeostasis], in Testis (PMID 26769589)
- Acetylcysteine inhibits the reaction [[Dimethoate affects cell redox homeostasis] which results in decreased abundance of Sulfhydryl Compounds], in Testis (PMID 26769589)
- Acetylcysteine inhibits the reaction [[Bupivacaine affects cellular calcium ion homeostasis] which results in increased abundance of Calcium], in Myoblasts, Cardiac, Cell Line, Intracellular Space (PMID 35135371)
- Acetylcysteine inhibits the reaction [raiser affects cellular calcium ion homeostasis], in Testis, Sertoli Cells, Cells, Cultured (PMID 29248592)
- Acetylcysteine inhibits the reaction [[Oxygen deficiency co-treated with Blood Glucose deficiency] results in decreased cellular glutamate homeostasis], in Hippocampus (PMID 29045497)
- Acetylcysteine inhibits the reaction [[Oxygen deficiency co-treated with Blood Glucose deficiency] results in decreased cellular glutamate homeostasis], in Frontal Lobe (PMID 29045497)
- Acetylcysteine affects the reaction [methylmercuric chloride affects cellular metabolic process], in Cerebellum, Astrocytes, Cells, Cultured (PMID 36813253)
- Acetylcysteine inhibits the reaction [amitraz results in decreased cellular metabolic process], in Embryo, Mammalian, Hippocampus, Neurons, Cells, Cultured (PMID 31029719)
- Acetylcysteine inhibits the reaction [Artesunate results in decreased cellular metabolic process], in Liver, Cells, Cultured (PMID 32633561)
- Acetylcysteine inhibits the reaction [Bupivacaine results in decreased cellular metabolic process], in Myoblasts, Cardiac, Cell Line (PMID 35135371)
- Acetylcysteine inhibits the reaction [Cadmium results in decreased cellular metabolic process], in Kidney Tubules, Proximal, Cells, Cultured (PMID 38255838)
- Acetylcysteine inhibits the reaction [Cadmium results in decreased cellular metabolic process], in Kidney, Cell Line, Transformed (PMID 38255838)
- Acetylcysteine inhibits the reaction [Doxorubicin results in decreased cellular metabolic process], in Embryo, Mammalian, Heart Ventricles, Cell Line (PMID 34358621)
- Acetylcysteine inhibits the reaction [Hydrogen Peroxide results in decreased cellular metabolic process], in PC12 Cells (PMID 30104959)
- Acetylcysteine inhibits the reaction [Isoproterenol results in decreased cellular metabolic process], in Myocytes, Cardiac, Cell Line (PMID 32924446)
- Acetylcysteine inhibits the reaction [lipopolysaccharide, E coli O55-B5 results in decreased cellular metabolic process], in Brain, Neuroglia, Cell Line, Transformed (PMID 30529211)
- Acetylcysteine inhibits the reaction [Lipopolysaccharides results in decreased cellular metabolic process], in Liver, Cell Line (PMID 39031462)
- Acetylcysteine inhibits the reaction [malaoxon results in decreased cellular metabolic process], in Lung (PMID 34778934)
- Acetylcysteine inhibits the reaction [methylmercuric chloride results in decreased cellular metabolic process], in Astrocytes, Cells, Cultured (PMID 31850806)
- Acetylcysteine inhibits the reaction [Paraquat results in decreased cellular metabolic process], in Hippocampus, Neurons, Cells, Cultured (PMID 31715309)
- Acetylcysteine inhibits the reaction [parthenolide results in decreased cellular metabolic process], in Hepatocytes, Cell Line, Tumor (PMID 36591540)
- Acetylcysteine inhibits the reaction [Propranolol results in decreased cellular metabolic process], in Myoblasts, Cardiac, Cell Line (PMID 35738838)
- Acetylcysteine inhibits the reaction [U 40481 results in decreased cellular metabolic process], in Embryo, Mammalian, Hippocampus, Neurons, Cells, Cultured (PMID 31029719)
- Acetylcysteine promotes the reaction [caryophyllene inhibits the reaction [lipopolysaccharide, E coli O55-B5 results in decreased cellular metabolic process]], in Brain, Neuroglia, Cell Line, Transformed (PMID 30529211)
- Acetylcysteine results in decreased cellular metabolic process, in Myoblasts, Cardiac, Cell Line (PMID 35135371)
- Acetylcysteine results in increased cellular metabolic process, in Cerebellum, Astrocytes, Cells, Cultured (PMID 36813253)
- dorsomorphin inhibits the reaction [Acetylcysteine inhibits the reaction [Hydrogen Peroxide results in decreased cellular metabolic process]], in PC12 Cells (PMID 30104959)
- NFE2L2 protein affects the reaction [Acetylcysteine inhibits the reaction [Hydrogen Peroxide results in decreased cellular metabolic process]], in PC12 Cells (PMID 30104959)
- Acetylcysteine inhibits the reaction [Estradiol results in increased cellular nitrogen compound metabolic process], in Spermatogonia, Spermatocytes, Spermatids, Cells, Cultured (PMID 15545282)
- Acetylcysteine inhibits the reaction [[Estradiol results in increased cellular nitrogen compound metabolic process] which results in increased abundance of Nitrites], in Spermatogonia, Spermatocytes, Spermatids, Cells, Cultured (PMID 15545282)
- Acetylcysteine inhibits the reaction [Mechlorethamine results in decreased cellular respiration], in Lung (PMID 38513841)
- Acetylcysteine inhibits the reaction [Aflatoxin B1 results in increased cellular response to DNA damage stimulus], in Liver, Cell Line, Transformed (PMID 28181396)
- Acetylcysteine inhibits the reaction [[[Cadmium Chloride results in increased abundance of Cadmium] which results in increased cellular response to DNA damage stimulus] which results in increased phosphorylation of H2AX protein], in Fetus, Skull, Osteoblasts, Cells, Cultured (PMID 33031904)
- Acetylcysteine inhibits the reaction [Cadmium Chloride results in increased cellular response to DNA damage stimulus], in Pancreas, Epithelial Cells, Cell Line (PMID 23405080)
- Acetylcysteine inhibits the reaction [Cadmium results in increased cellular response to DNA damage stimulus], in Liver, Fibroblasts, Cell Line (PMID 23577223)
- Acetylcysteine inhibits the reaction [Chlorpyrifos results in increased cellular response to DNA damage stimulus], in Fetus, Mesencephalon, Dopaminergic Neurons, Cell Line, Transformed (PMID 29859868)
- Acetylcysteine inhibits the reaction [fumonisin B1 promotes the reaction [Aflatoxin B1 results in increased cellular response to DNA damage stimulus]], in Liver, Cell Line, Transformed (PMID 28181396)
- Acetylcysteine inhibits the reaction [[sodium arsenite results in increased abundance of Arsenic] which results in increased cellular response to DNA damage stimulus], in Uterus (PMID 32402895)
- Acetylcysteine inhibits the reaction [yttrium chloride results in increased cellular response to DNA damage stimulus], in Embryo, Mammalian, Myocytes, Cardiac, Cell Line (PMID 35088107)
- Acetylcysteine inhibits the reaction [[yttrium chloride results in increased cellular response to DNA damage stimulus] which results in increased phosphorylation of H2AX protein], in Embryo, Mammalian, Myocytes, Cardiac, Cell Line (PMID 35088107)
- Acetylcysteine inhibits the reaction [[yttrium chloride results in increased detection of oxidative stress] which results in increased cellular response to DNA damage stimulus], in Embryo, Mammalian, Myocytes, Cardiac, Cell Line (PMID 35088107)
- [Zinc co-treated with Selenium co-treated with Acetylcysteine] inhibits the reaction [dimethyl mercury results in increased cellular response to DNA damage stimulus], in Liver (PMID 20688495)
- [Zinc co-treated with Selenium co-treated with Acetylcysteine] inhibits the reaction [dimethyl mercury results in increased cellular response to DNA damage stimulus], in Kidney (PMID 20688495)
- [Zinc co-treated with Selenium co-treated with Acetylcysteine] inhibits the reaction [dimethyl mercury results in increased cellular response to DNA damage stimulus], in Brain (PMID 20688495)
- Acetylcysteine inhibits the reaction [2-amino-1-methyl-6-phenylimidazo(4,5-b)pyridine results in increased cellular response to oxidative stress], in Dopaminergic Neurons (PMID 24718704)
- Acetylcysteine inhibits the reaction [Cadmium Chloride results in increased cellular senescence], in Kidney (PMID 36493885)
- Acetylcysteine inhibits the reaction [Nicotine results in increased cellular senescence], in Insulin-Secreting Cells, Cell Line, Tumor (PMID 32473187)
- Acetylcysteine inhibits the reaction [Mercuric Chloride results in increased cholesterol biosynthetic process], in Liver (PMID 24485406)
- Acetylcysteine promotes the reaction [Selenium inhibits the reaction [Mercuric Chloride results in increased cholesterol biosynthetic process]], in Liver (PMID 24485406)
- Selenium promotes the reaction [Acetylcysteine inhibits the reaction [Mercuric Chloride results in increased cholesterol biosynthetic process]], in Liver (PMID 24485406)
- Acetylcysteine results in increased cholesterol homeostasis, in Serum (PMID 23183129)
- [Acetylcysteine results in increased cholesterol homeostasis] which results in decreased abundance of Cholesterol, in Serum (PMID 23183129)
- Acetylcysteine inhibits the reaction [[[sodium arsenite results in increased abundance of Arsenic] which affects cobalamin metabolic process] which results in decreased abundance of Vitamin B 12], in Serum (PMID 32402895)
- Acetylcysteine inhibits the reaction [[Lithium Carbonate results in increased abundance of Lithium] which results in increased collagen fibril organization], in Heart Ventricles (PMID 31928237)
- Acetylcysteine inhibits the reaction [chromium hexavalent ion results in increased creatine biosynthetic process], in Serum (PMID 30236763)
- Acetylcysteine inhibits the reaction [[Acetaminophen affects creatinine metabolic process] which results in increased abundance of Creatinine], in Serum (PMID 35020164)
- Acetylcysteine inhibits the reaction [Fenitrothion results in decreased creatinine metabolic process], in Serum (PMID 30639957)
- Acetylcysteine inhibits the reaction [[Fenitrothion results in decreased creatinine metabolic process] which results in increased abundance of Creatinine], in Serum (PMID 30639957)
- Acetylcysteine inhibits the reaction [[[sodium arsenite results in increased abundance of Arsenic] which affects creatinine metabolic process] which results in increased abundance of Creatine], in Serum (PMID 32402895)
- [Acetylcysteine co-treated with 1-aminobenzotriazole] inhibits the reaction [amitraz results in increased cysteine-type endopeptidase activity], in Embryo, Mammalian, Hippocampus, Neurons, Cells, Cultured (PMID 31029719)
- [Acetylcysteine co-treated with 1-aminobenzotriazole] inhibits the reaction [U 40481 results in increased cysteine-type endopeptidase activity], in Embryo, Mammalian, Hippocampus, Neurons, Cells, Cultured (PMID 31029719)
- Acetylcysteine inhibits the reaction [amitraz results in increased cysteine-type endopeptidase activity], in Embryo, Mammalian, Hippocampus, Neurons, Cells, Cultured (PMID 31029719)
- Acetylcysteine inhibits the reaction [Hydrogen Peroxide results in increased cysteine-type endopeptidase activity], in PC12 Cells (PMID 30104959)
- Acetylcysteine inhibits the reaction [U 40481 results in increased cysteine-type endopeptidase activity], in Embryo, Mammalian, Hippocampus, Neurons, Cells, Cultured (PMID 31029719)
- Acetylcysteine inhibits the reaction [Monocrotophos results in decreased cytochrome-c oxidase activity], in Liver, Mitochondria (PMID 35403558)
- Acetylcysteine inhibits the reaction [[Sodium Fluoride results in decreased cytoplasmic sequestering of protein] which affects the localization of NFE2L2 protein], in Testis, Cytosol (PMID 30633982)
- Acetylcysteine inhibits the reaction [3,5-dimethylaminophenol results in decreased dendrite arborization], in Cerebral Cortex, Neurons, Cells, Cultured (PMID 30590852)
- Acetylcysteine inhibits the reaction [3,5-dimethylaniline results in decreased dendrite arborization], in Cerebral Cortex, Neurons, Cells, Cultured (PMID 30590852)
- Acetylcysteine inhibits the reaction [Diethylhexyl Phthalate results in decreased detection of hypoxia], in Ovary, Granulosa Cells, Cells, Cultured (PMID 31160972)
- Acetylcysteine inhibits the reaction [[bisphenol A results in increased detection of oxidative stress] which results in increased abundance of Reactive Oxygen Species], in Insulin-Secreting Cells, Cell Line, Tumor (PMID 35461094)
- Acetylcysteine inhibits the reaction [[[Cadmium Chloride results in increased abundance of Cadmium] which affects detection of oxidative stress] which results in increased abundance of Malondialdehyde], in PC12 Cells (PMID 34767868)
- Acetylcysteine inhibits the reaction [[Cadmium results in increased detection of oxidative stress] which results in increased abundance of Malondialdehyde], in Brain (PMID 34816377)
- Acetylcysteine inhibits the reaction [[Cadmium results in increased detection of oxidative stress] which results in increased abundance of Malondialdehyde], in Liver (PMID 33740178)
- Acetylcysteine inhibits the reaction [Diethylhexyl Phthalate results in decreased detection of oxidative stress], in Ovary, Granulosa Cells, Cells, Cultured (PMID 31160972)
- Acetylcysteine inhibits the reaction [[Glyphosate results in increased detection of oxidative stress] which results in increased abundance of Malondialdehyde], in Liver (PMID 33797725)
- Acetylcysteine inhibits the reaction [[Lead results in increased detection of oxidative stress] which results in increased abundance of Malondialdehyde], in Brain (PMID 34816377)
- Acetylcysteine inhibits the reaction [Mechlorethamine results in increased detection of oxidative stress], in Lung (PMID 38513841)
- Acetylcysteine inhibits the reaction [8-Hydroxy-2'-Deoxyguanosine inhibits the reaction [[Lithium Carbonate results in increased DNA modification] which results in increased abundance of Lithium]], in Heart Ventricles (PMID 31928237)
- Acetylcysteine inhibits the reaction [Acrylonitrile results in increased DNA modification], in Leukocytes (PMID 26332274)
- Acetylcysteine inhibits the reaction [[Acrylonitrile results in increased DNA modification] which results in increased abundance of 8-Hydroxy-2'-Deoxyguanosine], in Leukocytes (PMID 26332274)
- Acetylcysteine inhibits the reaction [Fenitrothion results in increased DNA modification], in Brain (PMID 31173782)
- Acetylcysteine inhibits the reaction [[Fenitrothion results in increased DNA modification] which results in increased abundance of 8-Hydroxy-2'-Deoxyguanosine], in Brain (PMID 31173782)
- Acetylcysteine inhibits the reaction [Fenitrothion results in increased dopamine metabolic process], in Brain (PMID 31173782)
- Acetylcysteine inhibits the reaction [[Fenitrothion results in increased dopamine metabolic process] which results in increased abundance of Dopamine], in Brain (PMID 31173782)
- Acetylcysteine results in decreased dopaminergic neuron differentiation, in PC12 Cells (PMID 25891525)
- [Ascorbic Acid co-treated with alpha-Tocopherol co-treated with Acetylcysteine] results in decreased dopaminergic neuron differentiation, in PC12 Cells (PMID 25891525)
- Acetylcysteine inhibits the reaction [Fenitrothion results in decreased drinking behavior] (PMID 30639957)
- Acetylcysteine inhibits the reaction [[tert-Butylhydroperoxide affects efflux transmembrane transporter activity] which results in decreased secretion of S-(2,4-dinitrophenyl)glutathione], in Jejunum (PMID 34303734)
- Acetylcysteine inhibits the reaction [tetrachlorobenzoquinone results in increased endoplasmic reticulum to cytosol transport], in PC12 Cells (PMID 28823167)
- Acetylcysteine inhibits the reaction [[tetrachlorobenzoquinone results in increased endoplasmic reticulum to cytosol transport] which affects the localization of P4HB protein], in PC12 Cells (PMID 28823167)
- Acetylcysteine inhibits the reaction [[tetrachlorobenzoquinone results in increased endoplasmic reticulum to cytosol transport] which affects the localization of PDIA3 protein], in PC12 Cells (PMID 28823167)
- Acetylcysteine inhibits the reaction [[[sodium arsenite results in increased abundance of Arsenic] which affects folic acid metabolic process] which results in decreased abundance of Folic Acid], in Serum (PMID 32402895)
- Acetylcysteine inhibits the reaction [[Artesunate affects mitotic cell cycle process] which results in increased G0 to G1 transition], in Liver, Cells, Cultured (PMID 32633561)
- Acetylcysteine inhibits the reaction [Fenitrothion results in increased gamma-aminobutyric acid metabolic process], in Brain (PMID 31173782)
- Acetylcysteine inhibits the reaction [[Fenitrothion results in increased gamma-aminobutyric acid metabolic process] which results in increased abundance of gamma-Aminobutyric Acid], in Brain (PMID 31173782)
- [Acetylcysteine co-treated with Benzoyl Peroxide] results in decreased gap junction channel activity, in Liver, Epithelial Cells, Cell Line (PMID 26023933)
- tricyclodecane-9-yl-xanthogenate inhibits the reaction [[Acetylcysteine co-treated with Benzoyl Peroxide] results in decreased gap junction channel activity], in Liver, Epithelial Cells, Cell Line (PMID 26023933)
- U 0126 inhibits the reaction [[Acetylcysteine co-treated with Benzoyl Peroxide] results in decreased gap junction channel activity], in Liver, Epithelial Cells, Cell Line (PMID 26023933)
- Acetylcysteine affects the reaction [Cadmium Chloride affects glutathione biosynthetic process], in Lung, Epithelial Cells, Cell Line (PMID 9152014)
- Acetylcysteine inhibits the reaction [7-ketocholesterol results in decreased glutathione biosynthetic process], in PC12 Cells (PMID 25845326)
